One subsystem of Ankrah2021 - Genome scale metabolic model of Drosophila gut microbe Acetobacter tropicalis (BioModels MODEL2002040004), a genome-scale metabolic model of Acetobacter tropicalis: 12 reactions and 10 genes.

reaction | equation | compartment | EC | gene rule | PMID
L-aspartate oxidase | L-Aspartate + O2 -> Hydrogen peroxide + H+ + Iminoaspartate | cytoplasm | 1.4.3.16 | AtDm6_1145 | -
Quinolinate synthase | Dihydroxyacetone phosphate + Iminoaspartate -> 2 H2O + Phosphate + Quinolinate | cytoplasm | 2.5.1.72 | AtDm6_2217 | -
Nicotinate-nucleotide diphosphorylase (carboxylating) | 2 H+ + 5-Phospho-alpha-D-ribose 1-diphosphate + Quinolinate -> CO2 + Nicotinate D-ribonucleotide + Diphosphate | cytoplasm | 2.4.2.19 | AtDm6_2216 | -
Nicotinate-nucleotide adenylyltransferase | ATP + H+ + Nicotinate D-ribonucleotide <-> Deamino-NAD+ + Diphosphate | cytoplasm | 2.7.7.18 | AtDm6_0287 | -
NAD synthase (nh3) | ATP + Deamino-NAD+ + Ammonium -> AMP + H+ + NAD+ + Diphosphate | cytoplasm | 6.3.1.5 | AtDm6_3606 | -
L-aspartate oxidase | L-Aspartate + Fumarate -> H+ + Iminoaspartate + Succinate | cytoplasm | 1.5.99 | AtDm6_1145 | -
NAD kinase | ATP + NAD+ -> ADP + H+ + NADP+ | cytoplasm | 2.7.1.23 | AtDm6_3292 | -
NAD diphosphatase | H2O + NAD+ -> AMP + 2 H+ + Nicotinamide D-ribonucleotide | cytoplasm | 3.6.1.9 | AtDm6_0016 | -
Nicotinamide-nucleotide adenylyltransferase | ATP + H+ + Nicotinamide D-ribonucleotide -> NAD+ + Diphosphate | cytoplasm | 2.7.7.18 | AtDm6_0287 | -
Nicotinamidase | H2O + Nicotinamide -> Nicotinate + Ammonium | cytoplasm | 3.5.1.19 | AtDm6_0839 | -
Nicotinic acid mononucleotide pyrophosphorylase | ATP + H2O + Nicotinate + 5-Phospho-alpha-D-ribose 1-diphosphate -> ADP + Nicotinate D-ribonucleotide + Phosphate + Diphosphate | cytoplasm | 6.3.4.21 | AtDm6_2054 | -
NMNPH | ATP + N-Ribosylnicotinamide -> ADP + H+ + Nicotinamide D-ribonucleotide | cytoplasm | 2.7.1.22 | AtDm6_1423 | -

Genes: AtDm6_1145, AtDm6_2217, AtDm6_2216, AtDm6_2054, AtDm6_0287, AtDm6_3606, AtDm6_3292, AtDm6_0016, AtDm6_0839, AtDm6_1423

Subsystem: Vitamin B3 (niacin) biosynthesis